MNXR199079: (3R)-3-hydroxyacyl-[acyl-carrier protein]:UDP-N-acetyl-alpha-D-glucosamine 3-O-(3-hydroxyacyl)transferase

Reaction: UDP-N-acetyl-alpha-D-glucosamine (MNXM1104529) + (3R)-3-Hydroxyacyl-[acyl-carrier protein] (MNXM738486) = UDP-3-O-[(3R)-3-hydroxyacyl]-N-acetyl-alpha-D-glucosamine (MNXM1562501) + Acyl-carrier protein (MNXM740694)
Not balanced or not checked.
EC numbers: 2.3.1.129 (acyl-[acyl-carrier-protein]--UDP-N-acetylglucosamine O-acyltransferase)

The same reaction in each source database:
- KEGG R12920 ((3R)-3-hydroxyacyl-[acyl-carrier protein]:UDP-N-acetyl-alpha-D-glucosamine 3-O-(3-hydroxyacyl)transferase): (3R)-3-Hydroxyacyl-[acyl-carrier protein] + UDP-N-acetyl-alpha-D-glucosamine <=> Acyl-carrier protein + UDP-3-O-[(3R)-3-hydroxyacyl]-N-acetyl-alpha-D-glucosamine
